campesteryl 3-beta-D-glucoside (cpd38632) in ModelSEED biochemistry

formula C34H58O6, charge 0; SMILES CC(C)[C@H](C)CC[C@@H](C)[C@H]1CC[C@H]2[C@@H]3CC=C4C[C@@H](O[C@@H]5O[C@H](CO)[C@@H](O)[C@H](O)[C@H]5O)CC[C@]4(C)[C@H]3CC[C@]12C; InChIKey FWNZEKQVBDXWKA-NYENXMMQSA-N

Synonyms: (24R)-ergost-5-en-3beta-yl beta-D-glucopyranoside; (3beta)-campest-5-en-3-yl D-glucopyranoside; 3-O-(beta-D-glucopyranosyl)-campest-5-en-3beta-ol; campest-5-en-3beta-yl D-glucopyranoside; campesterol beta-D-glucoside; campesteryl beta-D-glucoside; campesteryl glucoside

ChEBI 145072

Formed in:
- UDP-glucose + Campesterol <=> UDP + H+ + campesteryl 3-beta-D-glucoside (rxn55136)
Consumed in:
- H2O + campesteryl 3-beta-D-glucoside => D-Glucose + Campesterol (rxn55177)